A KEGG ortholog group

Pathways:
cAMP signaling pathway (map04024)
Adrenergic signaling in cardiomyocytes (map04261)
Tight junction (map04530)

Diseases:
Limb-girdle muscular dystrophy (H00593)

The ortholog described above: blood vessel epicardial substance
KEGG ortholog K21108
Symbol: BVES, POPDC1

Genes in model organisms:
Homo sapiens (human): POPDC1
Mus musculus (house mouse): Popdc1
Drosophila melanogaster (fruit fly): bves
Rattus norvegicus (rat): Popdc1
Danio rerio (zebrafish): popdc1

Cross-references:
GO: 0030552

References:
Reese DE and Bader DM. Cloning and expression of hbves, a novel and highly conserved mRNA expressed in the developing and adult heart and skeletal muscle in the human. Mamm Genome 10:913-5 (1999) doi:10.1007/s003359901113
